Organism: Homo sapiens
Source: Lambert2018, tfcat annot

Members (2):
- PCBP2, SPEN

Category: DNA Binding;Single stranded RNA/DNA binding;TF Gene Candidate